imidaprilat
Mus musculus, Comparative Toxicogenomics Database, MeSH C078006

Interactions in context:
- imidaprilat inhibits the reaction [AGT protein results in increased activity of and results in increased localization of PRKCA protein] (PMID 16257180)
